Organism: Homo sapiens
Source: UniProt keyword, keyword

Members (4):
- FCN2, FCN3, MASP1, MBL2

Category: Complement activation lectin pathway